Regulon: TreR regulon
Organism: Staphylococcus aureus subsp. aureus N315
Source: RegPrecise 3
Regulator type: Transcription factor
Regulation mode: repressor
Size: 3 genes in 1 operons
Method: comparative genomics reconstruction; positions are relative to the first gene's start codon
Biological process: Trehalose utilization
Effector: Trehalose-6-phosphate
Regulator family: GntR/Others
Regulator locus tag: SA0434
Regulog: TreR - Staphylococcaceae

Regulated operons:
Operon treP-treA-treR
  Site: ATAACTTGTCTAGACAAGTTAT at -54 (score 7)
  treP (SA0432): phosphotransferase system trehalose-specific enzyme IIBC component homolog
  treA (SA0433): trehalose-6-phosphate hydrolase
  treR (SA0434): trehalose-6-phosphate-responsive transcriptional regulator
